Lipoprotein biosynthesis (signal peptide cleavage) in Streptococcus pyogenes serotype M5 (strain Manfredo)

Class: Protein modification

Member: Lipoprotein signal peptidase, gene lspA (SpyM51170), UniProt A2RF66, EC 3.4.23.36
  Release of signal peptides from bacterial membrane prolipoproteins. Hydrolyzes -Xaa-Yaa-Zaa-|-(S,diacylglyceryl)Cys-, in which Xaa is hydrophobic (preferably Leu), and Yaa (Ala or Ser) and Zaa (Gly or Ala) have small, neutral side chains.
  Location: Cell membrane; Multi-pass membrane protein
  Function: This protein specifically catalyzes the removal of signal peptides from prolipoproteins.
  Evidence for the pathway: by sequence model
